MNXR175888: RXN-11043.c

Reaction: L-selenomethionine = dimethylselenide
Not balanced or not checked.
Compounds:
- L-selenomethionine (MNXM1676; chebi:62621), C5H11NO2Se, charge 0, SMILES C[Se]CC[C@H]([NH3+])C(=O)[O-]
- dimethylselenide (MNXM6253; chebi:4610), C2H6Se, charge 0, SMILES C[Se]C

The same reaction in each source database:
- ModelSEED rxn21339 (RXN-11043.c): Selenomethionine = Dimethyl selenide
